An enzyme

[Reaction]
- [molybdopterin-synthase sulfur-carrier protein]-Gly-Gly-AMP + [cysteine desulfurase]-S-sulfanyl-L-cysteine + reduced acceptor = AMP + [molybdopterin-synthase sulfur-carrier protein]-Gly-NH-CH2-C(O)SH + [cysteine desulfurase]-L-cysteine + oxidized acceptor

[Reactions in KEGG]
- [Enzyme]-S-sulfanylcysteine + Adenylyl-[sulfur-carrier protein] + Reduced acceptor <=> AMP + Thiocarboxy-[sulfur-carrier protein] + [Enzyme]-cysteine + Acceptor (R07461)

[Substrates]
- [molybdopterin-synthase sulfur-carrier protein]-Gly-Gly-AMP; [cysteine desulfurase]-S-sulfanyl-L-cysteine; reduced acceptor

[Products]
- AMP; [molybdopterin-synthase sulfur-carrier protein]-Gly-NH-CH2-C(O)SH; [cysteine desulfurase]; oxidized acceptor

The enzyme described above: molybdopterin synthase sulfurtransferase
EC 2.8.1.11
Class: Transferases > Transferring sulfur-containing groups > Sulfurtransferases
Systematic name: [cysteine desulfurase]-S-sulfanyl-L-cysteine:[molybdopterin-synthase sulfur-carrier protein]-Gly-Gly sulfurtransferase
Also called: adenylyltransferase and sulfurtransferase MOCS3; Cnx5 (gene name); molybdopterin synthase sulfurylase

[Comment]
- The enzyme transfers sulfur to form a thiocarboxylate moiety on the C-terminal glycine of the small subunit of EC 2.8.1.12, molybdopterin synthase. In the human, the reaction is catalysed by the rhodanese-like C-terminal domain (cf. EC 2.8.1.1) of the MOCS3 protein, a bifunctional protein that also contains EC 2.7.7.80, molybdopterin-synthase adenylyltransferase, at the N-terminal domain.

[Orthologs]
- adenylyltransferase and sulfurtransferase (MOCS3, UBA4, K11996): human MOCS3; budding yeast UBA4; Arabidopsis CNX5
- molybdopterin synthase sulfurtransferase (ynjE, K21028): E. coli ynjE
- sulfur-carrier protein adenylyltransferase/sulfurtransferase (moeZR, moeBR, K21147)

[History]
- EC 2.8.1.11 created 2011, modified 2016

[References]
- Matthies A et al. Molybdenum cofactor biosynthesis in humans: identification of a persulfide group in the rhodanese-like domain of MOCS3 by mass spectrometry. Biochemistry 44:7912-20 (2005) PMID:15910006
- Leimkuhler S and Rajagopalan KV. A sulfurtransferase is required in the transfer of cysteine sulfur in the in vitro synthesis of molybdopterin from precursor Z in Escherichia coli. J Biol Chem 276:22024-31 (2001) PMID:11290749
- Hanzelmann P et al. Crystal structure of YnjE from Escherichia coli, a sulfurtransferase with three rhodanese domains. Protein Sci 18:2480-91 (2009) PMID:19798741
- Dahl JU et al. The identification of a novel protein involved in molybdenum cofactor biosynthesis in Escherichia coli. J Biol Chem 286:35801-12 (2011) PMID:21856748
